RocR regulon
Bacillus halodurans C-125, RegPrecise 3

Biological process: Arginine degradation; Ornithine degradation
Effector: Ornithine; L-citrulline
Regulator family: Fis
Regulator locus tag: BH3944
Regulog: RocR - Bacillales
Regulator type: Transcription factor
Regulation mode: activator
Size: 5 genes in 2 operons
Method: comparative genomics reconstruction; positions are relative to the first gene's start codon

Regulated operons:
Operon rocR
  Sites: CGAAAAAT-(1)-ATTTTTCT at -116 (score 8); CGAAAAAA-(1)-AATTTGCA at -73 (score 7.3)
  rocR (BH3944): Transcriptional activator of arginine utilization, Fis family
Operon rocD-rocG-BH3941-rocA
  Sites: TGCAAATT-(1)-TTTTTTCG at -215 (score 7.3); AGAAAAAT-(1)-ATTTTTCG at -172 (score 8)
  rocD (BH3943): Ornithine aminotransferase (EC 2.6.1.13)
  rocG (BH3942): NAD-specific glutamate dehydrogenase (EC 1.4.1.2)
  BH3941: Hypothetical protein
  rocA (BH3940): Delta-1-pyrroline-5-carboxylate dehydrogenase (EC 1.5.1.12)
